EC 4.1.1.69: 3,4-dihydroxyphthalate decarboxylase (BRENDA)
Reaction: 3,4-dihydroxyphthalate = 3,4-dihydroxybenzoate + CO2
Class: Lyases > Carbon-carbon lyases > Carboxy-lyases
Synonyms: decarboxylase, 3,4-dihydroxyphthalate, 3,4-dihydroxyphthalate 2-decarboxylase
KEGG pathways: Microbial metabolism in diverse environments; Polycyclic aromatic hydrocarbon degradation
MetaCyc pathways: phthalate degradation (aerobic)

Protein in Arthrobacter keyseri: phtC (Q9AGK2) (12B, formerly Micrococcus sp.) [Eaton 2001]
Substrates and products in Arthrobacter keyseri: 3,4-dihydroxyphthalate -> 3,4-dihydroxybenzoate + CO2 (product: syn: protocatechuate) [Eaton 2001]; no substrates: 2-substituted 3,4-dihydroxybenzoates [Eaton 2001]
Cloning in Arthrobacter keyseri: expressed in Escherichia coli [Eaton 2001]
Names used in Arthrobacter keyseri: 3,4-dihydroxyphthalate 2-decarboxylase [Eaton 2001]

Protein in Rhodococcus erythropolis: studied in [Suemori 1996]
Natural substrates and products in Rhodococcus erythropolis: 3,4-dihydroxyphthalate -> ? (enzyme of the phthalate degradative pathway) [Suemori 1996]
Substrates and products in Rhodococcus erythropolis: 3,4-dihydroxyphthalate -> 3,4-dihydroxybenzoate + CO2 [Suemori 1996]
Localisation in Rhodococcus erythropolis: membrane (weakly bound) [Suemori 1996]

Protein in Rhodococcus erythropolis S1: studied in [Suemori 1996]
Natural substrates and products in Rhodococcus erythropolis S1: 3,4-dihydroxyphthalate -> ? (enzyme of the phthalate degradative pathway) [Suemori 1996]
Substrates and products in Rhodococcus erythropolis S1: 3,4-dihydroxyphthalate -> 3,4-dihydroxybenzoate + CO2 [Suemori 1996]

Protein in Micrococcus sp. / Micrococcus sp. 12B: studied in [Eaton 1982]
Natural substrates and products in Micrococcus sp. / Micrococcus sp. 12B: 3,4-dihydroxyphthalate -> ? (constitutive, enzyme of the protocatechuate 4,5-meta-cleavage pathway) [Eaton 1982]
Substrates and products in Micrococcus sp. / Micrococcus sp. 12B: 3,4-dihydroxyphthalate -> 3,4-dihydroxybenzoate + CO2 [Eaton 1982]

References:
[Suemori 1996] Suemori, A.; Nakajima, K.; Kurane, R.; Nakamura, Y. Enzyme complex structure and location of enzymes in the phthalate degradative pathway in Rhodococcus erythropolis (1996), Lett. Appl. Microbiol., 23, 1-4.
[Eaton 1982] Eaton, R.W.; Ribbons, D.W. Metabolism of dibutylphthalate and phthalate by Micrococcus sp. strain 12B (1982), J. Bacteriol., 151, 48-57.
[Eaton 2001] Eaton, R.W. Plasmid-encoded phthalate catabolic pathway in Arthrobacter keyseri 12B (2001), J. Bacteriol., 183, 3689-3703.